inhibitor of complement-mediated lysis
KEGG ortholog K19240
Symbol: sic

[Pathways]
* Cationic antimicrobial peptide (CAMP) resistance (map01503)

[References]
* Frick IM et al. SIC, a secreted protein of Streptococcus pyogenes that inactivates antibacterial peptides. J Biol Chem 278:16561-6 (2003) doi:10.1074/jbc.M301995200
